# MAP1B
Type: protein
Organism: Homo sapiens
Identifier: P46821
Protein name: Microtubule-associated protein 1B

Curated causal relations that act on it:
DAPK1 (Death-associated protein kinase 1) up-regulates MAP1B by binding.
  Evidence (PMID 18806760; Homo sapiens): Dapk-1 interacts with the microtubule-associated protein map1b, in particular in conditions of amino-acid starvation.

GSK3B (Glycogen synthase kinase-3 beta) down-regulates the activity of MAP1B by phosphorylation.
  Evidence (PMID 25040932; Homo sapiens, neuron): GSK-3beta phosphorylates MAP1B and the adenomatous polyposis coil gene product (APC; Grimes and Jope 2001; Frame and Cohen 2001). The phosphorylation of MAP1B by GSK-3beta suppresses detyrosination of microtubules and decreases the numbers of stable microtubules

CUL3 (Cullin-3) down-regulates the quantity of MAP1B by ubiquitination.
  Evidence (PMID 18680552; Mus musculus, brain): Gigaxonin is the substrate-specific adaptor for a new Cul3-E3-ubiquitin ligase family that promotes the proteasome dependent degradation of its partners MAP1B, MAP8 and tubulin cofactor B.